7-Dehydrocholesterol <=> 14alpha-Hydroxy-5beta-cholest-7-ene-3,6-dione
KEGG reaction R08132

Equation
7-Dehydrocholesterol <=> 14alpha-Hydroxy-5beta-cholest-7-ene-3,6-dione

Compounds
* 7-Dehydrocholesterol (C01164, C27H44O)
* 14alpha-Hydroxy-5beta-cholest-7-ene-3,6-dione (C16509, C27H42O3)

Substrate-product pairs
* 7-Dehydrocholesterol / 14alpha-Hydroxy-5beta-cholest-7-ene-3,6-dione (RC01865)

Pathways
* Insect hormone biosynthesis (map00981)

Orthologs
* cytochrome P450 family 307 subfamily A (SPO, SPOK, K14939)

Comment
* several steps reaction
